RHEA:12941: alpha-1,6-mannosyl-glycoprotein 2-beta-N-acetylglucosaminyltransferase

Enzyme classification: EC 2.4.1.143, alpha-1,6-mannosyl-glycoprotein 2-beta-N-acetylglucosaminyltransferase
Equation: an N(4)-{beta-D-GlcNAc-(1->2)-alpha-D-Man-(1->3)-[alpha-D-Man-(1->6)]-beta-D-Man-(1->4)-beta-D-GlcNAc-(1->4)-beta-D-GlcNAc}-L-asparaginyl-[protein] + UDP-N-acetyl-alpha-D-glucosamine = N(4)-{beta-D-GlcNAc-(1->2)-alpha-D-Man-(1->3)-[beta-D-GlcNAc-(1->2)-alpha-D-Man-(1->6)]-beta-D-Man-(1->4)-beta-D-GlcNAc-(1->4)-beta-D-GlcNAc}-L-asparaginyl-[protein] + UDP + H(+)
Participants:
- an N(4)-{beta-D-GlcNAc-(1->2)-alpha-D-Man-(1->3)-[alpha-D-Man-(1->6)]-beta-D-Man-(1->4)-beta-D-GlcNAc-(1->4)-beta-D-GlcNAc}-L-asparaginyl-[protein]: GENERIC:14369; reactive part an N(4)-{beta-D-GlcNAc-(1->2)-alpha-D-Man-(1->3)-[alpha-D-Man-(1->6)]-beta-D-Man-(1->4)-beta-D-GlcNAc-(1->4)-beta-D-GlcNAc}-L-Asn residue (CHEBI:60615)
- UDP-N-acetyl-alpha-D-glucosamine [UDP-N-acetyl-α-D-glucosamine(2−)]: CHEBI:57705; formula C17H25N3O17P2, charge -2; SMILES CC(=O)N[C@H]1[C@@H](OP(=O)([O-])OP(=O)([O-])OC[C@H]2O[C@@H](n3ccc(=O)[nH]c3=O)[C@H](O)[C@@H]2O)O[C@H](CO)[C@@H](O)[C@@H]1O
- N(4)-{beta-D-GlcNAc-(1->2)-alpha-D-Man-(1->3)-[beta-D-GlcNAc-(1->2)-alpha-D-Man-(1->6)]-beta-D-Man-(1->4)-beta-D-GlcNAc-(1->4)-beta-D-GlcNAc}-L-asparaginyl-[protein]: GENERIC:13526; reactive part N(4)-{beta-D-GlcNAc-(1->2)-alpha-D-Man-(1->3)-[beta-D-GlcNAc-(1->2)-alpha-D-Man-(1->6)]-beta-D-Man-(1->4)-beta-D-GlcNAc-(1->4)-beta-D-GlcNAc}-L-Asn residue (CHEBI:60651)
- UDP [UDP(3−)]: CHEBI:58223; formula C9H11N2O12P2, charge -3; SMILES O=c1ccn([C@@H]2O[C@H](COP(=O)([O-])OP(=O)([O-])[O-])[C@@H](O)[C@H]2O)c(=O)[nH]1
- H(+) [hydron]: CHEBI:15378; formula H, charge 1; SMILES [H+]
Reaction SMILES (left to right): *N[C@@H](CC(=O)N[C@@H]1O[C@H](CO)[C@@H](O[C@@H]2O[C@H](CO)[C@@H](O[C@@H]3O[C@H](CO[C@H]4O[C@H](CO)[C@@H](O)[C@H](O)[C@@H]4O)[C@@H](O)[C@H](O[C@H]4O[C@H](CO)[C@@H](O)[C@H](O)[C@@H]4O[C@@H]4O[C@H](CO)[C@@H](O)[C@H](O)[C@H]4NC(C)=O)[C@@H]3O)[C@H](O)[C@H]2NC(C)=O)[C@H](O)[C@H]1NC(C)=O)C(*)=O.CC(=O)N[C@H]1[C@@H](OP(=O)([O-])OP(=O)([O-])OC[C@H]2O[C@@H](N3C=CC(=O)NC3=O)[C@H](O)[C@@H]2O)O[C@H](CO)[C@@H](O)[C@@H]1O>>*N[C@@H](CC(=O)N[C@@H]1O[C@H](CO)[C@@H](O[C@@H]2O[C@H](CO)[C@@H](O[C@@H]3O[C@H](CO[C@H]4O[C@H](CO)[C@@H](O)[C@H](O)[C@@H]4O[C@@H]4O[C@H](CO)[C@@H](O)[C@H](O)[C@H]4NC(C)=O)[C@@H](O)[C@H](O[C@H]4O[C@H](CO)[C@@H](O)[C@H](O)[C@@H]4O[C@@H]4O[C@H](CO)[C@@H](O)[C@H](O)[C@H]4NC(C)=O)[C@@H]3O)[C@H](O)[C@H]2NC(C)=O)[C@H](O)[C@H]1NC(C)=O)C(*)=O.O=C1C=CN([C@@H]2O[C@H](COP(=O)([O-])OP(=O)([O-])[O-])[C@@H](O)[C@H]2O)C(=O)N1.[H+]
Status: approved, chemically balanced.
Gene Ontology function: GO:0008455 alpha-1,6-mannosylglycoprotein 2-beta-N-acetylglucosaminyltransferase activity
Cross-references: MetaCyc 2.4.1.143-RXN; KEGG R05985

Enzymes curated in Swiss-Prot (5 proteins, 5 organisms):
- Arabidopsis thaliana (Mouse-ear cress): GNT2, Alpha-1,6-mannosyl-glycoprotein 2-beta-N-acetylglucosaminyltransferase (Q9FT88; experimental; PMID:11229321)
- Homo sapiens (Human): MGAT2, Alpha-1,6-mannosyl-glycoprotein 2-beta-N-acetylglucosaminyltransferase (Q10469; physiological direction left-to-right; experimental; PMID:29666272, PMID:36280670, PMID:7635144, PMID:8808595)
- Rattus norvegicus (Rat): Mgat2, Alpha-1,6-mannosyl-glycoprotein 2-beta-N-acetylglucosaminyltransferase (Q09326; experimental; PMID:7797505)
- Mus musculus (Mouse): Mgat2, Alpha-1,6-mannosyl-glycoprotein 2-beta-N-acetylglucosaminyltransferase (Q921V5; by similarity)
- Sus scrofa (Pig): MGAT2, Alpha-1,6-mannosyl-glycoprotein 2-beta-N-acetylglucosaminyltransferase (O19071; by similarity)

Literature: PMID:36280670, PMID:7635144, PMID:6445358, PMID:2952644, PMID:6457827, PMID:2952645, PMID:6452163, PMID:6366476
